Reaction: Butanoyl-CoA (MNXM1092625) + NADH (MNXM10) + acetyl-CoA (MNXM1104266) + FADH2 (MNXM1105762) = Hexacosanoyl-CoA (MNXM1093160) + FAD (MNXM1364149) + CoA (MNXM727276) + NAD(+) (MNXM8)
Not balanced or not checked.
Compounds:
- Butanoyl-CoA (MNXM1092625; biggM:butcoa)
- NADH (MNXM10; chebi:57945), C21H27N7O14P2, charge -2, SMILES NC(=O)C1=CN([C@@H]2O[C@H](COP(=O)([O-])OP(=O)([O-])OC[C@H]3O[C@@H](N4C=NC5=C4N=CN=C5N)[C@H](O)[C@@H]3O)[C@@H](O)[C@H]2O)C=CC1
- acetyl-CoA (MNXM1104266; chebi:57288), C23H34N7O17P3S, charge -4, SMILES CC(=O)SCCNC(=O)CCNC(=O)[C@H](O)C(C)(C)COP(=O)([O-])OP(=O)([O-])OC[C@H]1O[C@@H](N2C=NC3=C2N=CN=C3N)[C@H](O)[C@@H]1OP(=O)([O-])[O-]
- FADH2 (MNXM1105762; chebi:58307), C27H33N9O15P2, charge -2, SMILES CC1=CC2=C(C=C1C)N(C[C@H](O)[C@H](O)[C@H](O)COP(=O)([O-])OP(=O)([O-])OC[C@H]1O[C@@H](N3C=NC4=C3N=CN=C4N)[C@H](O)[C@@H]1O)C1=C(N2)C(=O)NC(=O)N1
- Hexacosanoyl-CoA (MNXM1093160; biggM:hexcoa)
- FAD (MNXM1364149; chebi:57692), C27H33N9O15P2, charge 0, SMILES CC1=CC2=C(C=C1C)N(C[C@H](O)[C@H](O)[C@H](O)COP(=O)(O)OP(=O)(O)OC[C@H]1O[C@@H](N3C=NC4=C3N=CN=C4N)[C@H](O)[C@@H]1O)C1=NC(=O)NC(=O)C1=N2
- CoA (MNXM727276; chebi:57287), C21H32N7O16P3S, charge -4, SMILES CC(C)(COP(=O)([O-])OP(=O)([O-])OC[C@H]1O[C@@H](N2C=NC3=C2N=CN=C3N)[C@H](O)[C@@H]1OP(=O)([O-])[O-])[C@@H](O)C(=O)NCCC(=O)NCCS
- NAD(+) (MNXM8; chebi:57540), C21H26N7O14P2, charge -1, SMILES NC(=O)C1=CC=C[N+]([C@@H]2O[C@H](COP(=O)([O-])OP(=O)([O-])OC[C@H]3O[C@@H](N4C=NC5=C4N=CN=C5N)[C@H](O)[C@@H]3O)[C@@H](O)[C@H]2O)=C1

The same reaction in each source database:
- BiGG: Acetyl-CoA + Flavin adenine dinucleotide reduced + Nicotinamide adenine dinucleotide - reduced + Butanoyl-CoA = Coenzyme A + Flavin adenine dinucleotide oxidized + Nicotinamide adenine dinucleotide + Hexacosanoyl-CoA

Names: FAD 12

Source identifiers: BiGG FAD_12
MetaNetX MNXR157287
